N-desmethyltamoxifen
organism not stated, Comparative Toxicogenomics Database, MeSH C028787

Interactions in context:
- [LPO protein results in increased metabolism of Tamoxifen] which results in increased abundance of N-desmethyltamoxifen (PMID 7697811)
